MNXR121914: RXN-7224.c

Reaction: 2'-hydroxygenistein (MNXM101549) + 2 H(+) (MNXM1) + NADPH (MNXM738702) = (+-)-dalbergioidin (MNXM11298) + NADP(+) (MNXM5)
Mass and charge balanced.
Compounds:
- 2'-hydroxygenistein (MNXM101549; chebi:140306), C15H9O6, charge -1, SMILES O=C1C(C2=C(O)C=C(O)C=C2)=COC2=CC([O-])=CC(O)=C12
- H(+) (MNXM1; mnx:PROTON), H, charge 1, SMILES [H+]
- NADPH (MNXM738702; chebi:57783), C21H26N7O17P3, charge -4, SMILES NC(=O)C1=CN([C@@H]2O[C@H](COP(=O)([O-])OP(=O)([O-])OC[C@H]3O[C@@H](N4C=NC5=C4N=CN=C5N)[C@H](OP(=O)([O-])[O-])[C@@H]3O)[C@@H](O)[C@H]2O)C=CC1
- (+-)-dalbergioidin (MNXM11298; chebi:65), C15H12O6, charge 0, SMILES O=C1C2=C(C=C(O)C=C2O)OCC1C1=C(O)C=C(O)C=C1
- NADP(+) (MNXM5; chebi:58349), C21H25N7O17P3, charge -3, SMILES NC(=O)C1=CC=C[N+]([C@@H]2O[C@H](COP(=O)([O-])OP(=O)([O-])OC[C@H]3O[C@@H](N4C=NC5=C4N=CN=C5N)[C@H](OP(=O)([O-])[O-])[C@@H]3O)[C@@H](O)[C@H]2O)=C1
EC numbers: 1.3.1.51 (2'-hydroxydaidzein reductase)

The same reaction in each source database:
- MetaCyc RXN-7224: dalbergioidin + NADP+ <= 2'-hydroxygenistein + NADPH + H+
- ModelSEED rxn24262 (RXN-7224.c): NADP + (+-)-Dalbergioidin = NADPH + 2 H+ + 2'-Hydroxygenistein
